PPT1, Ppt1p (Saccharomyces cerevisiae S288c)

Lipid-related gene in the LIPID MAPS Proteome Database (LMP006973). Gene ID 853023. UniProt P53043.

Synonyms: -
EC Number: 3.1.3.16;
Biophysicochemical Properties: Kinetic parameters: KM=34 mM for p-nitrophenylphosphate {ECO:0000269 PubMed:16442612}; pH dependence: Optimum pH is 7.8. {ECO:0000269 PubMed:16442612};
Biophysicochemical Properties: Kinetic parameters: KM=34 mM for p-nitrophenylphosphate ; pH dependence: Optimum pH is 7.8. ;
Catalytic Activity: [a protein]-serine/threonine phosphate + H(2)O = [a protein]-serine/threonine + phosphate.
Cofactor: Name=Mn(2+); Xref=ChEBI:CHEBI:29035; Evidence={ECO:0000250}; Note=Binds 2 manganese ions per subunit. {ECO:0000250};
Cofactor: Name=Mn(2+); Xref=ChEBI:CHEBI:29035; Evidence= ; Note=Binds 2 manganese ions per subunit. ;
Enzyme Regulation: Stimulated by arachidonic acid and other unsaturated fatty acids, and by arachidoyl coenzyme A
Enzyme Regulation: Stimulated by arachidonic acid and other unsaturated fatty acids, and by arachidoyl coenzyme A. {ECO:0000269 PubMed:12694636}.
Function: Protein phosphatase that specifically binds to and dephosphorylates the molecular chaperone Hsp90 (HSC82 and HSP82). Dephosphorylation positively regulates the Hsp90 chaperone machinery
Function: Protein phosphatase that specifically binds to and dephosphorylates the molecular chaperone Hsp90 (HSC82 and HSP82). Dephosphorylation positively regulates the Hsp90 chaperone machinery. {ECO:0000269 PubMed:16407978}.
Induction: Expression peaks in early log phase and decreases dramatically during the stationary phase (at protein level)
Induction: Expression peaks in early log phase and decreases dramatically during the stationary phase (at protein level). {ECO:0000269 PubMed:12694636}.
Similarity: Belongs to the PPP phosphatase family. PP-5 (PP-T) subfamily
Similarity: Belongs to the PPP phosphatase family. PP-5 (PP-T) subfamily. {ECO:0000305}.
Similarity: Contains 3 TPR repeats. {ECO:0000255 PROSITE- ProRule:PRU00339}.
Subcellular Location: Nucleus {ECO:0000269 PubMed:12694636, ECO:0000269 PubMed:14562095}.
Subunit: Interacts (via TPR repeats) with HSP82 (via C-terminal MEEVD pentapeptide)
Subunit: Interacts (via TPR repeats) with HSP82 (via C-terminal MEEVD pentapeptide). {ECO:0000269 PubMed:16407978}.
GO function: metal ion binding (IEA); protein serine/threonine phosphatase activity (IDA)
GO process: protein dephosphorylation (IDA)
GO component: cytoplasm (IDA); nucleus (IDA)
Domains: Calcineurin-like phosphoesterase domain, apaH type; Metallo-dependent phosphatase-like; PPP_dom; Ser/Thr_PPase_5; Serine/threonine-specific protein phosphatase/bis(5-nucleosyl)-tetraphosphatase; TPR_2; Tetratricopeptide TPR1; Tetratricopeptide repeat; Tetratricopeptide repeat-containing domain; Tetratricopeptide-like helical domain